LINC02630 (Homo sapiens): relations recorded in Comparative Toxicogenomics Database

LINC02630 is affected by sodium arsenite [PMID 29301061].